Relations between molecules in a Homo sapiens pathway from PathBank.
These relations were computed from reaction records, so a cited paper may support only one of the underlying steps.

ABAT catalyses a step that precedes the step catalysed by ALDH2, AOX1; ALDH6A1 [PMID 1527093, 6418146, 10947204, 11238307, 15304357].
ACAA2 catalyses a step that precedes the step catalysed by ACAT1 [PMID 676035, 3709573, 4721607, 7649996, 7775433, 7923814 and 14 more]; ALDH6A1 [PMID 1527093, 4721607, 6418146, 7649996, 7775433, 7923814 and 11 more]; DBT [PMID 1429740, 2188967, 2914958, 4721607, 7649996, 7775433 and 15 more]; HMGCS2 [PMID 7649996, 7775433, 7893153, 7923814, 9469587, 9568246 and 10 more]; PCCA, PCCB [PMID 3460076, 8188292, 9469587, 9819701, 10407780].
ACAD8 catalyses a step that precedes the step catalysed by ACADM, ACADS, ACADSB; ECHS1 [PMID 2565344, 3035565, 7558027, 7698750, 8276399, 8824301 and 8 more].
ACADM catalyses a step that precedes the step catalysed by ACAD8, ACADSB [PMID 1047780, 2565344, 3035565, 7698750, 8276399, 8973539 and 10 more]; ACADS [PMID 1047780, 2565344, 3035565, 7698750, 8276399, 8973539 and 9 more]; ECHS1 [PMID 1047780, 2565344, 3035565, 3597357, 7558027, 7698750 and 19 more]; IVD [PMID 1047780, 8973539, 9214289, 9469587, 9819701, 10407780 and 1 more].
ACADS catalyses a step that precedes the step catalysed by ACAD8, ACADSB [PMID 2565344, 3035565, 7698750, 8276399, 12359132, 12359260 and 1 more]; ACADM [PMID 2565344, 3035565, 7698750, 8276399, 12359132, 12359260 and 3 more]; ECHS1 [PMID 2565344, 3035565, 3597357, 7558027, 7698750, 8276399 and 9 more]; IVD.
ACADSB catalyses a step that precedes the step catalysed by ACAD8 [PMID 1047780, 2565344, 3035565, 7698750, 8276399, 8973539 and 8 more]; ACADM [PMID 1047780, 1730577, 1912723, 2565344, 3035565, 7318031 and 14 more]; ACADS [PMID 1047780, 2565344, 3035565, 7698750, 8276399, 8973539 and 9 more]; ECHS1 [PMID 1047780, 1730577, 1912723, 1988037, 2112956, 2565344 and 21 more]; IVD [PMID 1047780, 8973539, 9214289, 9469587, 9819701, 10407780 and 1 more].
ACAT1 catalyses a step that precedes the step catalysed by ACAA2 [PMID 676035, 3597357, 3709573, 4062874, 4721607, 7649996 and 17 more]; ALDH2; ALDH6A1 [PMID 676035, 1527093, 6418146, 10947204, 17371050, 20167786 and 1 more]; BCKDHA, DBT [PMID 676035, 1429740, 2188967, 2365818, 2914958, 3718468 and 8 more]; BCKDHB [PMID 676035, 1429740, 2188967, 2365818, 2699399, 2914958 and 10 more]; DLD [PMID 676035, 1429740, 1542694, 2188967, 2365818, 2914958 and 19 more]; HMGCS2 [PMID 676035, 3709573, 5725512, 7893153, 11479731, 17371050]; OXCT1 [PMID 10964512, 11756565].
ALDH6A1 catalyses a step that precedes the step catalysed by ACADM [PMID 1527093, 2565344, 3035565, 7698750, 8276399, 10947204 and 3 more]; ACAT1 [PMID 676035, 1527093, 6418146, 10947204, 17371050]; HMGCS2 [PMID 1527093, 6418146, 7893153, 10947204]; MCCC1, MCCC2 [PMID 10947204, 11170888]; PCCA, PCCB [PMID 1527093, 3460076, 6765947, 8188292, 8434582, 10947204 and 2 more].
AUH catalyses a step that precedes the step catalysed by HMGCL [PMID 3082934, 8027038, 11129331, 11738050, 12434311].
BCAT1 catalyses a step that precedes the step catalysed by BCKDHA, BCKDHB [PMID 2365818, 6933702, 9621512].
BCKDHA catalyses a step that precedes the step catalysed by BCKDHB [PMID 1429740, 2699399, 2914958, 9665099]; PCCA, PCCB [PMID 3718468, 8434582].
BCKDHB catalyses a step that precedes the step catalysed by BCKDHA; PCCA, PCCB [PMID 3718468, 8434582].
DBT catalyses a step that precedes the step catalysed by ACAD8 [PMID 1429740, 2365818, 2914958, 11013134]; ACADM [PMID 1429740, 2914958, 11013134]; ACADSB [PMID 1429740, 2914958, 9621512, 11013134]; ACADS, DLD; IVD [PMID 1429740, 2365818, 2914958, 7640268, 9214289]; PCCA, PCCB [PMID 3718468, 8434582].
DLD catalyses a step that precedes the step catalysed by BCKDHA, HSD17B10; BCKDHB [PMID 1429740, 2699399, 2914958, 9665099, 15355973]; HMGCS2 [PMID 3174635, 7893153, 9045657, 11479731, 12372595, 16049940 and 1 more]; PCCA, PCCB [PMID 3718468, 8434582].
ECHS1 catalyses a step that precedes the step catalysed by ABAT; ACADM [PMID 1047780, 2565344, 3035565, 7698750, 7923814, 8188708 and 15 more]; ALDH2 [PMID 12654921, 20195903, 20490924]; ALDH6A1 [PMID 1527093, 6418146, 8188708, 10947204, 11580916]; AOX1 [PMID 4452359, 6137188, 7567999, 7834997, 8962082, 11750882]; HIBCH [PMID 8824301, 13457352, 26251176]; HMGCS2 [PMID 7893153, 20195903, 20490924]; HSD17B10 [PMID 1121275, 4452359, 6137188, 7558027, 7567999, 7649996 and 26 more].
HIBADH catalyses a step that precedes the step catalysed by ABAT [PMID 7527207, 16466957]; ALDH2, AOX1; ALDH6A1 [PMID 1527093, 7527207, 10947204, 13416257, 16466957].
HIBCH catalyses a step that precedes the step catalysed by ACAA2 [PMID 13457352, 18371312]; ACAT1 [PMID 3709573, 5725512, 8824301, 13457352, 17371050]; ALDH2, ECHS1; ALDH6A1 [PMID 1527093, 8824301, 10947204, 13457352]; BCKDHA, BCKDHB, DBT [PMID 2188967, 2365818, 3718468, 7918575, 8824301, 9621512 and 4 more]; DLD [PMID 2188967, 2365818, 3174635, 3718468, 7918575, 8076640 and 12 more]; HIBADH [PMID 8824301, 13416257, 13457352, 16466957].
HMGCL catalyses a step that precedes the step catalysed by ACAA2 [PMID 4721607, 7649996, 7775433, 7923814, 8241273, 8440722 and 10 more]; ACAT1 [PMID 676035, 8027038, 8440722, 11129331, 17371050, 20167786 and 1 more]; HMGCS2 [PMID 7893153, 8027038, 8440722, 11129331, 11479731]; OXCT1 [PMID 6016620, 8027038, 8440722, 8751852, 10964512, 11129331 and 1 more].
HMGCS2 catalyses a step that precedes the step catalysed by ACAA2 [PMID 7649996, 7775433, 7893153, 7923814, 9469587, 9568246 and 10 more]; ACADSB, ALDH2; ACAT1 [PMID 676035, 3709573, 5725512, 7893153, 11479731, 17371050]; ALDH6A1 [PMID 1527093, 6418146, 7893153, 10947204, 11479731]; BCKDHA, DBT [PMID 1429740, 2188967, 2365818, 2914958, 3718468, 7893153 and 6 more]; BCKDHB [PMID 1429740, 2188967, 2365818, 2699399, 2914958, 3718468 and 8 more]; DLD [PMID 1429740, 1542694, 2188967, 2365818, 2914958, 3174635 and 17 more]; HMGCL [PMID 7893153, 8027038, 8440722, 11129331, 11479731].
HSD17B10 catalyses a step that precedes the step catalysed by ACAA2 [PMID 7567999, 7649996, 7775433, 7846063, 7923814, 7946524 and 15 more]; ALDH2, DLD; HMGCS2 [PMID 7893153, 17143551, 17143552].
IVD catalyses a step that precedes the step catalysed by ACADM, ACADS, ACADSB.
MCEE catalyses a step that precedes the step catalysed by MMUT [PMID 1346616, 1670635, 1970180, 1977311, 2567699, 7909321 and 13 more].
MMUT catalyses a step that precedes the step catalysed by OXCT1 [PMID 1346616, 2567699, 6016620, 8751852, 8990001, 10964512 and 7 more].
OXCT1 catalyses a step that precedes the step catalysed by ACAA2 [PMID 18371312]; ACAT1 [PMID 3709573, 6016620, 8751852, 10964512, 11756565, 17371050]; HMGCS2 [PMID 6016620, 7893153, 8751852, 10964512, 11479731, 11756565].
Each of PCCA, PCCB catalyses a step that precedes the step catalysed by MCEE [PMID 3460076, 6765947, 8188292, 8434582, 11481338, 13752080 and 2 more].
Coenzyme A is consumed under control of ACAA2, ALDH6A1, DBT.
acetoacetic acid is consumed under control of OXCT1 [PMID 8751852, 11756565].
acetoacetyl-CoA is consumed under control of HMGCS2.
acetyl-CoA is consumed under control of ACAT1, HMGCS2.
water is consumed under control of ALDH2, ALDH6A1, HMGCS2.
succinyl-CoA is consumed under control of OXCT1.
(2S,3S)-3-hydroxy-2-methylbutanoyl-CoA is consumed under control of HSD17B10 [PMID 12696021, 15342248].
(R)-methylmalonyl-CoA is consumed under control of MMUT [PMID 1670635, 1970180, 1977311, 2567699, 7909321, 8990001 and 10 more].
(S)-methylmalonyl-CoA is consumed under control of MCEE [PMID 11481338, 13934211].
(3S)-3-hydroxy-3-methylglutaryl-CoA is consumed under control of HMGCL [PMID 8440722, 11111079, 11129331].
2-methylacetoacetyl-CoA is consumed under control of ACAA2, HSD17B10.
2-methylbutanoyl-CoA is consumed under control of ACADM, ACADS, ACADSB.
2-methylcrotonoyl-CoA is consumed under control of ACADM, ECHS1.
isobutyryl-CoA is consumed under control of ACAD8, ACADM, ACADS, ACADSB.
3-methylbut-2-enoyl-CoA is consumed under control of ACADM, MCCC1, MCCC2.
isovaleryl-CoA is consumed under control of ACADM, IVD.
trans-3-methylglutaconyl-CoA is consumed under control of AUH [PMID 3082934, 11738050, 12434311].
propionyl-CoA is consumed under control of PCCA, PCCB [PMID 6765947, 13752080, 16023992].
Each of L-leucine, L-valine, L-isoleucine is consumed under control of BCAT1 [PMID 6933702, 9165094].
NAD(+) is consumed under control of ALDH2, ALDH6A1, DLD.
Each of L-glutamic acid, (S)-3-aminoisobutyric acid is consumed under control of ABAT.
Each of 3-methyl-2-oxobutanoic acid, lipoamide, 3-methyl-2-oxovaleric acid, 4-methyl-2-oxopentanoic acid, 2-methyl-1-hydroxypropylthiamine diphosphate, 3-Methyl-1-hydroxybutyl-ThPP, thiamine(1+) diphosphate is consumed under control of BCKDHA, BCKDHB.
hydrogencarbonate is consumed under control of MCCC1, MCCC2 [PMID 7059658, 7356336, 11170888, 11181649, 11406611, 16023992]; PCCA, PCCB [PMID 3460076, 8188292, 8434582].
Each of S(8)-(2-methylpropanoyl)dihydrolipoamide, S(8)-(3-methylbutanoyl)dihydrolipoamide, S(8)-(2-methylbutanoyl)dihydrolipoamide is consumed under control of DBT.
dihydrolipoamide is consumed under control of DLD [PMID 15355973].
methacrylyl-CoA is consumed under control of ACADM; ECHS1 [PMID 9073515, 26251176].
(S)-methylmalonaldehydic acid is consumed under control of ABAT, ALDH2, ALDH6A1, AOX1.
(S)-3-hydroxyisobutyryl-CoA is consumed under control of HIBCH [PMID 8824301].
3-hydroxyisovaleryl-CoA is consumed under control of ECHS1.
2-oxoglutaric acid is consumed under control of ABAT, BCAT1.
(S)-3-hydroxyisobutyric acid is consumed under control of ECHS1, HIBADH.
Coenzyme A is used to produce 2-methylbutanoyl-CoA, NADH, acetyl-CoA, dihydrolipoamide, hydrogencarbonate, isobutyryl-CoA, isovaleryl-CoA, propionyl-CoA.
Each of acetoacetic acid, succinyl-CoA is used to produce acetoacetyl-CoA, succinic acid.
acetoacetyl-CoA is used to produce (3S)-3-hydroxy-3-methylglutaryl-CoA, Coenzyme A.
acetyl-CoA is used to produce (3S)-3-hydroxy-3-methylglutaryl-CoA, Coenzyme A, acetoacetyl-CoA.
water is used to produce (3S)-3-hydroxy-3-methylglutaryl-CoA, Coenzyme A, NADH, methylmalonic acid, propionyl-CoA; hydrogencarbonate [PMID 7011879, 7574487, 7672338, 10677517, 10938543, 11101628 and 10 more].
(2S,3S)-3-hydroxy-2-methylbutanoyl-CoA is used to produce 2-methylacetoacetyl-CoA [PMID 12696021, 15342248].
(R)-methylmalonyl-CoA is used to produce succinyl-CoA.
(S)-methylmalonyl-CoA is used to produce (R)-methylmalonyl-CoA [PMID 11481338, 13934211].
(3S)-3-hydroxy-3-methylglutaryl-CoA is used to produce acetoacetic acid [PMID 8440722]; acetyl-CoA.
2-methylacetoacetyl-CoA is used to produce acetyl-CoA; (2S,3S)-3-hydroxy-2-methylbutanoyl-CoA [PMID 12696021, 15342248]; propionyl-CoA [PMID 17371050].
2-methylbutanoyl-CoA is used to produce 2-methylcrotonoyl-CoA.
2-methylcrotonoyl-CoA is used to produce (2S,3S)-3-hydroxy-2-methylbutanoyl-CoA, 2-methylbutanoyl-CoA.
isobutyryl-CoA is used to produce methacrylyl-CoA.
3-methylbut-2-enoyl-CoA is used to produce isovaleryl-CoA, trans-3-methylglutaconyl-CoA.
Each of isovaleryl-CoA, 3-hydroxyisovaleryl-CoA is used to produce 3-methylbut-2-enoyl-CoA.
trans-3-methylglutaconyl-CoA is used to produce (3S)-3-hydroxy-3-methylglutaryl-CoA.
propionyl-CoA is used to produce (S)-methylmalonyl-CoA [PMID 6765947, 13752080, 16023992].
L-leucine is used to produce 4-methyl-2-oxopentanoic acid, L-glutamic acid.
NAD(+) is used to produce NADH, hydrogencarbonate, hydron, lipoamide, methylmalonic acid, propionyl-CoA.
L-glutamic acid is used to produce (S)-3-aminoisobutyric acid, 2-oxoglutaric acid.
L-valine is used to produce 3-methyl-2-oxobutanoic acid, L-glutamic acid.
Each of 3-methyl-2-oxobutanoic acid, 3-methyl-2-oxovaleric acid is used to produce 2-methyl-1-hydroxypropylthiamine diphosphate.
L-isoleucine is used to produce 3-methyl-2-oxovaleric acid, L-glutamic acid.
lipoamide is used to produce S(8)-(2-methylbutanoyl)dihydrolipoamide, S(8)-(2-methylpropanoyl)dihydrolipoamide, S(8)-(3-methylbutanoyl)dihydrolipoamide [PMID 11839747, 12387880, 15576032]; thiamine(1+) diphosphate.
hydrogencarbonate is used to produce (S)-methylmalonyl-CoA; trans-3-methylglutaconyl-CoA [PMID 7356336, 11181649, 11406611, 16023992].
S(8)-(2-methylpropanoyl)dihydrolipoamide is used to produce isobutyryl-CoA; dihydrolipoamide [PMID 1429740, 1943690, 2699399, 7963542, 9665099, 10966480].
dihydrolipoamide is used to produce NADH, hydron; lipoamide [PMID 15355973].
S(8)-(3-methylbutanoyl)dihydrolipoamide is used to produce isovaleryl-CoA; dihydrolipoamide [PMID 1943690].
methacrylyl-CoA is used to produce isobutyryl-CoA; (S)-3-hydroxyisobutyryl-CoA [PMID 9073515, 26251176].
(S)-methylmalonaldehydic acid is used to produce (S)-3-aminoisobutyric acid, 2-oxoglutaric acid, NADH, hydrogen peroxide, hydrogencarbonate, methylmalonic acid, propionyl-CoA.
(S)-3-hydroxyisobutyryl-CoA is used to produce (S)-3-hydroxyisobutyric acid, Coenzyme A.
S(8)-(2-methylbutanoyl)dihydrolipoamide is used to produce 2-methylbutanoyl-CoA; dihydrolipoamide [PMID 1943690].
methylmalonic acid is used to produce (R)-methylmalonyl-CoA.
2-oxoglutaric acid is used to produce (S)-methylmalonaldehydic acid, 3-methyl-2-oxobutanoic acid, 3-methyl-2-oxovaleric acid, 4-methyl-2-oxopentanoic acid, L-glutamic acid.
(S)-3-aminoisobutyric acid is used to produce (S)-methylmalonaldehydic acid, L-glutamic acid.
(S)-3-hydroxyisobutyric acid is used to produce (S)-methylmalonaldehydic acid.
4-methyl-2-oxopentanoic acid is used to produce 3-Methyl-1-hydroxybutyl-ThPP.
2-methyl-1-hydroxypropylthiamine diphosphate is used to produce S(8)-(2-methylbutanoyl)dihydrolipoamide, S(8)-(2-methylpropanoyl)dihydrolipoamide, thiamine(1+) diphosphate.
3-Methyl-1-hydroxybutyl-ThPP is used to produce S(8)-(3-methylbutanoyl)dihydrolipoamide, thiamine(1+) diphosphate.
thiamine(1+) diphosphate is used to produce 2-methyl-1-hydroxypropylthiamine diphosphate, 3-Methyl-1-hydroxybutyl-ThPP.
ABAT controls production of (S)-3-aminoisobutyric acid, (S)-methylmalonaldehydic acid, 2-oxoglutaric acid, L-glutamic acid.
ACAA2 controls production of acetyl-CoA, propionyl-CoA.
ACAD8 controls production of methacrylyl-CoA [PMID 9889013, 11013134, 12359132, 14752098].
ACADM controls production of 2-methylbutanoyl-CoA, 2-methylcrotonoyl-CoA, 3-methylbut-2-enoyl-CoA, isobutyryl-CoA, isovaleryl-CoA; methacrylyl-CoA [PMID 11013134].
ACADS controls production of 2-methylcrotonoyl-CoA, methacrylyl-CoA.
ACADSB controls production of 2-methylcrotonoyl-CoA [PMID 10832746, 11013134]; methacrylyl-CoA.
ACAT1 controls production of Coenzyme A, acetoacetyl-CoA.
ALDH2 controls production of NADH, methylmalonic acid.
ALDH6A1 controls production of propionyl-CoA [PMID 1527093, 10947204]; NADH; hydrogencarbonate [PMID 10947204].
AOX1 controls production of hydrogen peroxide [PMID 43154, 6380540, 11050152, 11306106, 14709625, 22279051]; methylmalonic acid.
AUH controls production of (3S)-3-hydroxy-3-methylglutaryl-CoA [PMID 3082934, 12434311].
BCAT1 controls production of 3-methyl-2-oxovaleric acid, 4-methyl-2-oxopentanoic acid, L-glutamic acid; 3-methyl-2-oxobutanoic acid [PMID 16141215].
BCKDHA controls production of 2-methyl-1-hydroxypropylthiamine diphosphate, 3-Methyl-1-hydroxybutyl-ThPP, S(8)-(2-methylbutanoyl)dihydrolipoamide, S(8)-(2-methylpropanoyl)dihydrolipoamide, S(8)-(3-methylbutanoyl)dihydrolipoamide, thiamine(1+) diphosphate.
BCKDHB controls production of S(8)-(2-methylpropanoyl)dihydrolipoamide [PMID 2699399, 9665099]; 2-methyl-1-hydroxypropylthiamine diphosphate, 3-Methyl-1-hydroxybutyl-ThPP, S(8)-(2-methylbutanoyl)dihydrolipoamide, S(8)-(3-methylbutanoyl)dihydrolipoamide, thiamine(1+) diphosphate.
DBT controls production of 2-methylbutanoyl-CoA, dihydrolipoamide, isobutyryl-CoA, isovaleryl-CoA.
DLD controls production of NADH, hydron; lipoamide [PMID 15355973].
ECHS1 controls production of (2S,3S)-3-hydroxy-2-methylbutanoyl-CoA, (S)-methylmalonaldehydic acid, 3-methylbut-2-enoyl-CoA; (S)-3-hydroxyisobutyryl-CoA [PMID 9073515, 26251176].
HIBADH controls production of (S)-methylmalonaldehydic acid.
HIBCH controls production of (S)-3-hydroxyisobutyric acid, Coenzyme A.
HMGCL controls production of acetoacetic acid [PMID 8440722]; acetyl-CoA.
HMGCS2 controls production of Coenzyme A; (3S)-3-hydroxy-3-methylglutaryl-CoA [PMID 1358203, 7893153, 11479731].
HSD17B10 controls production of (2S,3S)-3-hydroxy-2-methylbutanoyl-CoA; 2-methylacetoacetyl-CoA [PMID 12696021, 15342248].
IVD controls production of 3-methylbut-2-enoyl-CoA.
Each of MCCC1, MCCC2 controls production of trans-3-methylglutaconyl-CoA [PMID 7356336, 11170888, 11181649, 11406611, 16023992].
MCEE controls production of (R)-methylmalonyl-CoA [PMID 11481338, 13934211].
MMUT controls production of succinyl-CoA.
OXCT1 controls production of acetoacetyl-CoA, succinic acid.
Each of PCCA, PCCB controls production of (S)-methylmalonyl-CoA [PMID 6765947, 13752080, 16023992].
Coenzyme A reacts with (S)-methylmalonaldehydic acid, 2-methylacetoacetyl-CoA, NAD(+), S(8)-(2-methylbutanoyl)dihydrolipoamide, S(8)-(2-methylpropanoyl)dihydrolipoamide, S(8)-(3-methylbutanoyl)dihydrolipoamide, water.
acetoacetic acid reacts with succinyl-CoA.
acetoacetyl-CoA reacts with acetyl-CoA, water.
acetyl-CoA reacts with water.
water reacts with (S)-methylmalonaldehydic acid, NAD(+).
Each of 3-methylbut-2-enoyl-CoA, propionyl-CoA reacts with hydrogencarbonate.
Each of L-leucine, L-valine, L-isoleucine reacts with 2-oxoglutaric acid.
NAD(+) reacts with (S)-methylmalonaldehydic acid, dihydrolipoamide.
L-glutamic acid reacts with (S)-methylmalonaldehydic acid.
Each of 3-methyl-2-oxobutanoic acid, 3-methyl-2-oxovaleric acid, 4-methyl-2-oxopentanoic acid reacts with thiamine(1+) diphosphate.
lipoamide reacts with 2-methyl-1-hydroxypropylthiamine diphosphate, 3-Methyl-1-hydroxybutyl-ThPP.
2-oxoglutaric acid reacts with (S)-3-aminoisobutyric acid.
2-methyl-1-hydroxypropylthiamine diphosphate reacts with 3-Methyl-1-hydroxybutyl-ThPP.
Found in complexes with one another: BCKDHA, BCKDHB [PMID 3593587, 10745006, 14681455, 17329260].

Genes (30): ABAT, ACAA2, ACAD8, ACADM, ACADS, ACADSB, ACAT1, ALDH2, ALDH6A1, AOX1, AUH, BCAT1, BCKDHA, BCKDHB, DBT, DLD, ECHS1, HIBADH, HIBCH, HMGCL, HMGCS2, HSD17B10, IVD, MCCC1, MCCC2, MCEE, MMUT, OXCT1, PCCA, PCCB
Small molecules (47): (2S,3S)-3-hydroxy-2-methylbutanoyl-CoA; (3S)-3-hydroxy-3-methylglutaryl-CoA; (R)-methylmalonyl-CoA; (S)-3-aminoisobutyric acid; (S)-3-hydroxyisobutyric acid; (S)-3-hydroxyisobutyryl-CoA; (S)-methylmalonaldehydic acid; (S)-methylmalonyl-CoA; 2-methyl-1-hydroxypropylthiamine diphosphate; 2-methylacetoacetyl-CoA; 2-methylbutanoyl-CoA; 2-methylcrotonoyl-CoA; 2-oxoglutaric acid; 3-Methyl-1-hydroxybutyl-ThPP; 3-hydroxyisovaleryl-CoA; 3-methyl-2-oxobutanoic acid; 3-methyl-2-oxovaleric acid; 3-methylbut-2-enoyl-CoA; 4-methyl-2-oxopentanoic acid; Coenzyme A; L-glutamic acid; L-isoleucine; L-leucine; L-valine; NAD(+); NADH; S(8)-(2-methylbutanoyl)dihydrolipoamide; S(8)-(2-methylpropanoyl)dihydrolipoamide; S(8)-(3-methylbutanoyl)dihydrolipoamide; acetoacetic acid; acetoacetyl-CoA; acetyl-CoA; dihydrolipoamide; hydrogen peroxide; hydrogencarbonate; hydron; isobutyryl-CoA; isovaleryl-CoA; lipoamide; methacrylyl-CoA; methylmalonic acid; propionyl-CoA; succinic acid; succinyl-CoA; thiamine(1+) diphosphate; trans-3-methylglutaconyl-CoA; water

Pathway: Valine, Leucine, and Isoleucine Degradation